pathway: alpha-Linolenic acid metabolism

ModelSEED model template for fungi. Each reaction is followed by the functional roles that bring it into a model.

NADP + OPC-8:0 <=> NADPH + H+ + 12-OPDA (rxn02441; conditional)
S-Adenosyl-L-methionine + Jasmonate <=> S-Adenosyl-homocysteine + Methyl jasmonate (rxn04012; conditional)
O2 + Linolenate <=> 9(S)-HPOT (rxn07654; conditional)
  requires: linoleate 13S-lipoxygenase (EC 1.13.11.12)
9(S)-HPOT <=> H2O + 9,10-EOT (rxn07655; conditional)
9,10-EOT <=> 10-OPDA (rxn07656; gapfilling)
O2 + Linolenate <=> 13(S)-HPOT (rxn07659; conditional)
  requires: linoleate 13S-lipoxygenase (EC 1.13.11.12)
13(S)-HPOT <=> H2O + 12,13(S)-EOT (rxn07653; conditional)
12,13(S)-EOT <=> 12-OPDA (rxn02442; conditional)
ATP + CoA + OPC-8:0 <=> PPi + AMP + OPC8-CoA (rxn07677; conditional)
3-Hydroxy-OPC8-CoA <=> H2O + trans-2-Enoyl-OPC8-CoA (rxn07679; conditional)
FAD + OPC8-CoA <=> FADH2 + trans-2-Enoyl-OPC8-CoA (rxn07678; conditional)
NAD + 3-Hydroxy-OPC8-CoA <=> NADH + H+ + 3-Oxo-OPC8-CoA (rxn07680; conditional)
  requires: long-chain-3-hydroxyacyl-CoA dehydrogenase (EC 1.1.1.211) OR 3-hydroxyacyl-CoA dehydrogenase (EC 1.1.1.35)
Acetyl-CoA + OPC6-CoA <=> CoA + 3-Oxo-OPC8-CoA (rxn07681; conditional)
3-Hydroxy-OPC6-CoA <=> H2O + trans-2-Enoyl-OPC6-CoA (rxn07683; conditional)
FAD + OPC6-CoA <=> FADH2 + trans-2-Enoyl-OPC6-CoA (rxn07682; conditional)
NAD + 3-Hydroxy-OPC6-CoA <=> NADH + H+ + 3-Oxo-OPC6-CoA (rxn07684; conditional)
  requires: long-chain-3-hydroxyacyl-CoA dehydrogenase (EC 1.1.1.211) OR 3-hydroxyacyl-CoA dehydrogenase (EC 1.1.1.35)
Acetyl-CoA + OPC4-CoA <=> CoA + 3-Oxo-OPC6-CoA (rxn07685; conditional)
3-Hydroxy-OPC4-CoA <=> H2O + trans-2-Enoyl-OPC4-CoA (rxn07687; conditional)
FAD + OPC4-CoA <=> FADH2 + trans-2-Enoyl-OPC4-CoA (rxn07686; conditional)
NAD + 3-Hydroxy-OPC4-CoA <=> NADH + H+ + 3-Oxo-OPC4-CoA (rxn07688; conditional)
  requires: long-chain-3-hydroxyacyl-CoA dehydrogenase (EC 1.1.1.211) OR 3-hydroxyacyl-CoA dehydrogenase (EC 1.1.1.35)
Acetyl-CoA + (+)-7-Isojasmonic acid CoA <=> CoA + 3-Oxo-OPC4-CoA (rxn07689; conditional)
H2O + (+)-7-Isojasmonic acid CoA <=> CoA + H+ + (+)-7-Isojasmonic acid (rxn07692; conditional)
9(S)-HPOT <=> H2O + Colnelenic acid (rxn07657; conditional)
9(S)-HPOT <=> 9-Oxononanoic acid + 3,6-Nonadienal (rxn07658; gapfilling)
13(S)-HPOT <=> 3-Hexenal + 12-Oxo-9(Z)-dodecenoic acid (rxn07660; gapfilling)
12-Oxo-9(Z)-dodecenoic acid <=> Traumatin (rxn07662; conditional)